Naip5 (MGI:MGI:1298220)
Organism: Mus musculus
Type: Gene Ontology causal activity model

Annotated activities:
- Naip5 acts causally upstream of or within symbiont entry into host cell (occurs in macrophage) [direct assay: PMID 12526741]